O55-antigen biosynthesis alpha-1,3-galactosyltransferase
KEGG ortholog K21586
Symbol: wbgM

Pathways:
  O-Antigen repeat unit biosynthesis (map00542)

Functional classification:
  KEGG Orthology (KO) > Brite Hierarchies > Protein families: metabolism > Lipopolysaccharide biosynthesis proteins
  Lipopolysaccharide biosynthesis proteins > O-antigen repeat unit

Cross-references:
  COG: COG0438
  CAZy: GT4

References:
  Wang L et al. The O-antigen gene cluster of Escherichia coli O55:H7 and identification of a new UDP-GlcNAc C4 epimerase gene. J Bacteriol 184:2620-5 (2002) doi:10.1128/JB.184.10.2620-2625.2002
